Cyclohexylamine
KEGG compound C00571
Also called: Cyclohexanamine

## Properties
* Formula: C6H13N
* Exact mass: 99.1048
* Mol weight: 99.17

## Reactions
* Cyclohexylamine + Oxygen + H2O <=> Cyclohexanone + Hydrogen peroxide + Ammonia (R02233, EC 1.4.3.12)
* Cyclohexylsulfamate + H2O <=> Cyclohexylamine + Sulfate (R02564, EC 3.10.1.2)
* N-Cyclohexylformamide + H2O <=> Cyclohexylamine + Formate (R06940, EC 3.5.1.-)

## Pathways
* Caprolactam degradation (map00930)
* Microbial metabolism in diverse environments (map01120)

## Cross-references
* CAS: 108-91-8
* PubChem: 3850
* ChEBI: 15773
* KNApSAcK: C00044142
* PDB-CCD: HAI[PDBj]
* J-GLOBAL: J2.870C
